Reaction: pinocarveol dehydrogenase
KEGG reaction R06405

Equation
Pinocarveol <=> Pinocarvone + H+

Compounds
H+ (C00080, H)
Pinocarvone (C09884, C10H14O)
Pinocarveol (C11941, C10H16O)

Substrate-product pairs
Pinocarvone / Pinocarveol (RC00850)

Pathways
Pinene, camphor and geraniol degradation (map00907)

Enzymes
(EC 1.1.-.-)

Comment
unclear reaction
